Organism: Homo sapiens

Complexes listed under this subunit:
1. [this subunit] x2 [PDB; PDB:8yf4, PDB:8yet, PDB:9inf, PDB:9ckz, PDB:9j4x, PDB:9ijz, PDB:9dvl, PDB:9dvm]

Subunit: XPR1